Reaction: beta-D-galactose + D-gluconate = lactobionate + H2O
Mass and charge balanced.

The same reaction in each source database:
- SABIO-RK: H2O + Lactobionic acid = beta-D-Galactose + D-Gluconate

Names: beta-galactosidase
EC numbers: 3.2.1.23 (beta-galactosidase)
Source identifiers: SABIO-RK 14946
MetaNetX MNXR172749
